MNXR200213: reaction in the MetaNetX namespace

Reaction: 23beta-hydroxycucurbitadienol (MNXM1559981) = cucurbita-5,23-diene-3beta,25-diol (MNXM1559982)
Mass and charge balanced.

The same reaction in each source database:
- MetaCyc RXN-23697: 23beta-hydroxycucurbitadienol => cucurbita-5,23-diene-3beta,25-diol
